C15815 (cpd14551) in ModelSEED biochemistry

Synonyms: Thiamine biosynthesis intermediate 6

KEGG C15815

Formed in:
- C15814 <=> C15815 (rxn07294, EC 2.7.7.73)
Consumed in:
- L-Tyrosine + 1-deoxy-D-xylulose5-phosphate + C15815 <=> 4-Methyl-5--2-phosphoethyl-thiazole (rxn07296)
- L-Tyrosine + Iminoglycine + C15815 <=> 4-Methyl-5--2-phosphoethyl-thiazole (rxn07297)